A compound

Properties
* Formula: C15H17BrO2
* Exact mass: 308.0412
* Mol weight: 309.20

Name of this compound: Aplysinal
KEGG compound C17177

Cross-references
* CAS: 64052-99-9
* PubChem: 135626092
* KNApSAcK: C00012554
